A KEGG ortholog group

Reactions catalysed
* D-Arabinose + NAD+ <=> D-Arabinono-1,4-lactone + NADH + H+ (R01574)

Pathways
* Ascorbate and aldarate metabolism (map00053)
* Metabolic pathways (map01100)

Functional classification
* Enzymes > 1. Oxidoreductases > 1.1  Acting on the CH-OH group of donors > 1.1.1  With NAD+ or NADP+ as acceptor > 1.1.1.116  D-arabinose 1-dehydrogenase (NAD+)

Name of this ortholog: D-arabinose 1-dehydrogenase
KEGG ortholog K00062
Symbol: ARA2
EC: 1.1.1.116

Genes in model organisms
* Saccharomyces cerevisiae (budding yeast): ARA2

Cross-references
* COG: COG0667
* GO: 0047816

References
* Amako K et al. NAD+-specific D-arabinose dehydrogenase and its contribution to erythroascorbic acid production in Saccharomyces cerevisiae. FEBS Lett 580:6428-34 (2006) doi:10.1016/j.febslet.2006.10.058
